Thiamine diphosphate biosynthesis in Ruegeria sp. (strain TM1040) (Silicibacter sp.)

Class: Cofactor biosynthesis

Member: Phosphomethylpyrimidine synthase, gene thiC (TM1040_2054), UniProt Q1GEY0, EC 4.1.99.17
  5-amino-1-(5-phospho-beta-D-ribosyl)imidazole + S-adenosyl-L-methionine = 4-amino-2-methyl-5-(phosphooxymethyl)pyrimidine + CO + 5'-deoxyadenosine + formate + L-methionine + 3 H(+) [RHEA:24840]
  Cofactors: [4Fe-4S] cluster
  Evidence for the pathway: by sequence model
